Regulon: IscR regulon
Organism: Acidovorax sp. JS42
Source: RegPrecise 3
Regulator type: Transcription factor
Regulation mode: activator (repressor)
Size: 7 genes in 1 operons
Method: comparative genomics reconstruction; positions are relative to the first gene's start codon
Biological process: Iron-sulfur cluster biogenesis
Effector: Iron-sulfur cluster redox state
Regulator family: Rrf2
Regulator locus tag: Ajs_2145
Regulog: IscR - Comamonadaceae

Regulated operons:
- iscR-iscS-iscU-iscA-hscB-hscA-fdx. Sites: TTACCCGATAAAATTAATAGGGATT at -189 (score 5.6); ATACTTGTCTCAAATACTCAAGAAA at -158 (score 5.8). Genes: iscR (Ajs_2145): Iron-sulfur cluster regulator IscR; iscS (Ajs_2144): Cysteine desulfurase (EC 2.8.1.7), IscS subfamily; iscU (Ajs_2143): Iron-sulfur cluster assembly scaffold protein IscU; iscA (Ajs_2142): Iron binding protein IscA for iron-sulfur cluster assembly; hscB (Ajs_2141): Chaperone protein HscB; hscA (Ajs_2140): Chaperone protein HscA; fdx (Ajs_2139): ferredoxin, 2Fe-2S type, ISC system.
